Enzyme: (-)-alpha-terpineol synthase
EC 4.2.3.111
Class: Lyases > Carbon-oxygen lyases > Acting on phosphates
Systematic name: geranyl-diphosphate diphosphate-lyase [cyclizing, (-)-alpha-terpineol-forming]

Reaction:
geranyl diphosphate + H2O = (-)-alpha-terpineol + diphosphate

Reactions in KEGG:
Geranyl diphosphate + H2O <=> (-)-alpha-Terpineol + Diphosphate (R06421)

Substrates:
geranyl diphosphate; H2O

Products:
(-)-alpha-terpineol; diphosphate

Pathways:
Monoterpenoid biosynthesis (map00902)
Metabolic pathways (map01100)
Biosynthesis of secondary metabolites (map01110)

Comment:
The enzyme has been characterized from Vitis vinifera (grape). Also forms some 1,8-cineole and traces of other monoterpenoids.

Orthologs:
(-)-alpha-terpineol synthase (K18108)

History:
EC 4.2.3.111 created 2012

References:
Martin DM and Bohlmann J. Identification of Vitis vinifera (-)-alpha-terpineol synthase by in silico screening of full-length cDNA ESTs and functional characterization of recombinant terpene synthase. Phytochemistry 65:1223-9 (2004) PMID:15184006
Lucker J et al. Vitis vinifera terpenoid cyclases: functional identification of two sesquiterpene synthase cDNAs encoding (+)-valencene synthase and (-)-germacrene D synthase and expression of mono- and sesquiterpene synthases in grapevine flowers and berries. Phytochemistry 65:2649-59 (2004) PMID:15464152
